delphinidin 3-O-(6''-O-malonyl)-beta-D-glucoside-3'-O-beta-D-glucoside + UDP-alpha-D-glucose = ternatin C5 + UDP + 2 H(+)
Rhea reaction RHEA:26502

Participants:
- delphinidin 3-O-(6''-O-malonyl)-beta-D-glucoside-3'-O-beta-D-glucoside [delphinidin-5-olate 3-O-(6''-O-carboxylatoacetyl)-β-D-glucoside-3'-O-β-D-glucoside(1−)]: CHEBI:58913; formula C30H31O20, charge -1; SMILES O=C([O-])CC(=O)OC[C@H]1O[C@@H](Oc2cc3c([O-])cc(O)cc3[o+]c2-c2cc(O)c(O)c(O[C@@H]3O[C@H](CO)[C@@H](O)[C@H](O)[C@H]3O)c2)[C@H](O)[C@@H](O)[C@@H]1O
- UDP-alpha-D-glucose [UDP-α-D-glucose(2−)]: CHEBI:58885; formula C15H22N2O17P2, charge -2; SMILES O=c1ccn([C@@H]2O[C@H](COP(=O)([O-])OP(=O)([O-])O[C@H]3O[C@H](CO)[C@@H](O)[C@H](O)[C@H]3O)[C@@H](O)[C@H]2O)c(=O)[nH]1
- ternatin C5 [ternatin C5(2−)]: CHEBI:58912; formula C36H40O25, charge -2; SMILES O=C([O-])CC(=O)OC[C@H]1O[C@@H](Oc2cc3c([O-])cc([O-])cc3[o+]c2-c2cc(O[C@@H]3O[C@H](CO)[C@@H](O)[C@H](O)[C@H]3O)c(O)c(O[C@@H]3O[C@H](CO)[C@@H](O)[C@H](O)[C@H]3O)c2)[C@H](O)[C@@H](O)[C@@H]1O
- UDP [UDP(3−)]: CHEBI:58223; formula C9H11N2O12P2, charge -3; SMILES O=c1ccn([C@@H]2O[C@H](COP(=O)([O-])OP(=O)([O-])[O-])[C@@H](O)[C@H]2O)c(=O)[nH]1
- 2 x H(+) [hydron]: CHEBI:15378; formula H, charge 1; SMILES [H+]
Reaction SMILES (left to right): O=C([O-])CC(=O)OC[C@H]1O[C@@H](OC2=CC3=C([O-])C=C(O)C=C3[O+]=C2C2=CC(O[C@@H]3O[C@H](CO)[C@@H](O)[C@H](O)[C@H]3O)=C(O)C(O)=C2)[C@H](O)[C@@H](O)[C@@H]1O.O=C1C=CN([C@@H]2O[C@H](COP(=O)([O-])OP(=O)([O-])O[C@H]3O[C@H](CO)[C@@H](O)[C@H](O)[C@H]3O)[C@@H](O)[C@H]2O)C(=O)N1>>O=C([O-])CC(=O)OC[C@H]1O[C@@H](OC2=CC3=C([O-])C=C([O-])C=C3[O+]=C2C2=CC(O[C@@H]3O[C@H](CO)[C@@H](O)[C@H](O)[C@H]3O)=C(O)C(O[C@@H]3O[C@H](CO)[C@@H](O)[C@H](O)[C@H]3O)=C2)[C@H](O)[C@@H](O)[C@@H]1O.O=C1C=CN([C@@H]2O[C@H](COP(=O)([O-])OP(=O)([O-])[O-])[C@@H](O)[C@H]2O)C(=O)N1.[H+].[H+]
Status: approved, chemically balanced.
Cross-references: MetaCyc RXN-8209; KEGG R07914
Comment: RHEA:26502 part of RHEA:32355

Literature: PMID:17668234
